MAPK7 (Homo sapiens): relations recorded in INOH
These relations were computed from reaction records, so a cited paper may support only one of the underlying steps. Where INOH names a whole class, such as kinases, every member is listed, tested or not.

MAPK7 changes the state of AKT1 [PMID 13678960, 15996891, 16303314]; AKT2 [PMID 13678960, 15996891, 16303314]; AKT3 [PMID 13678960, 15996891, 16303314].
MAPK7 controls phosphorylation of AKT1 [PMID 15996891, 16303314]; AKT2 [PMID 15996891, 16303314]; AKT3 [PMID 15996891, 16303314].